MNXR105291: Igg formation

Reaction: Igg [side 1] = 2 Igg hc [side 2] + 2 Igg lc [side 2] + 2 {[galactosyl-(1,4)-N-Acetyl-glucosaminyl-(1,2)-mannosyl-(1,3)-],[N-acetyl-glucosaminyl-(1,2)-mannosyl-(1,6)-]mannosyl-(1,4)-N-acetyl-glucosaminyl-(1,4)-[fucosyl-(1,6)]-N-acetyl-glucosaminyl}asparagine [side 1]
Not balanced or not checked. Transport between compartments.
Compounds:
- Igg (MNXM164841; biggM:igg)
- Igg hc (MNXM164842; biggM:igg_hc)
- Igg lc (MNXM164843; biggM:igg_lc)
- {[galactosyl-(1,4)-N-Acetyl-glucosaminyl-(1,2)-mannosyl-(1,3)-],[N-acetyl-glucosaminyl-(1,2)-mannosyl-(1,6)-]mannosyl-(1,4)-N-acetyl-glucosaminyl-(1,4)-[fucosyl-(1,6)]-N-acetyl-glucosaminyl}asparagine (MNXM9246; biggM:l2fn2m2masn)

The same reaction in each source database:
- BiGG igg_formation (Igg formation): Igg[g] [Golgi] = 2 {[galactosyl-(1,4)-N-Acetyl-glucosaminyl-(1,2)-mannosyl-(1,3)-],[N-acetyl-glucosaminyl-(1,2)-mannosyl-(1,6)-]mannosyl-(1,4)-N-acetyl-glucosaminyl-(1,4)-[fucosyl-(1,6)]-N-acetyl-glucosaminyl}asparagine [Golgi] + 2 Igg hc[r] [endoplasmic reticulum] + 2 Igg lc[r] [endoplasmic reticulum]
